# DesT regulon

Organism: Pseudomonas putida KT2440
Source: RegPrecise 3
Regulator type: Transcription factor
Regulation mode: repressor
Size: 2 genes in 2 operons
Method: comparative genomics reconstruction; positions are relative to the first gene's start codon

Regulated operons:
- fabA. Site: AGTGCACACCTGTACTTC at -149 (score 6). Genes: fabA (PP4174): 3-hydroxydecanoyl-[acyl-carrier-protein] dehydratase (EC 4.2.1.60).
- plsC. Site: AGTGCACACCCGTACACT at -48 (score 5.6). Genes: plsC (PP1844): 1-acyl-sn-glycerol-3-phosphate acyltransferase (EC 2.3.1.51).

Biological process: Fatty acid biosynthesis
Effector: Unsaturated acyl-CoA; Unsaturated acyl-ACP
Regulator family: TetR
Regulator locus tag: PP4859
Regulog: DesT - Pseudomonadaceae
